Phosphatase: PPM1L (protein phosphatase, Mg2+/Mn2+ dependent 1L)
Species: Homo sapiens
Database: DEPOD

Protein substrates and sites (3):
- MAP3K5 (mitogen-activated protein kinase kinase kinase 5): Thr-845 NPCTEtFTGTL (in vitro); PMID 17456047
- MAP3K7 (mitogen-activated protein kinase kinase kinase 7): (in vitro); PMID 12556533
- CERT1 (ceramide transporter 1): (in vivo); PMID 18165232
